Quartz
Homo sapiens, Comparative Toxicogenomics Database, MeSH D011791

Quartz results in decreased expression of mRNA:
- ALDH1A1, CAT, CDKN1A, CYP1A1, DNMT3A, DNMT3B, ECE1, EDN1, EDN3, EDNRA, EGR1, EPHX1, ERCC3, FMO5, GSR, HSPA2, IL1B, MT1A, OGG1, PDHB, PRDX2, PTGS1, TNFSF10, TP53 (PMID 27917503)
- COL1A1 (PMID 27381660)
- PSMB9 (PMID 35506645)

Quartz results in increased expression of mRNA:
- CCL5, CSF2, CXCL8, DDIT3, GADD45A, HSPA1A, HSPA6, MYC, NFAT5, PRDX1, SEMG1, TNF (PMID 27917503)
- ACTA2, CCL2, FN1, ICAM1, MMP1 (PMID 27381660)
- CYP1A1, CYP1B1, HMOX1, IL1B, PTGS2 (PMID 35189914)
- ATF3 (PMID 29102675)
- FOSL1 (PMID 35499148)

Quartz results in increased expression of protein:
- ALB, ALDH1A1, AUH, CSTF1, HNRNPAB, HNRNPK, HSPD1, HTRA2, KRT7, PDHB, PNMA6A, RBM4 (PMID 27917503)
- ACTA2, FOSL1, SNAI2, VIM (PMID 35499148)
- CASP12, CASP3 (PMID 29729927)
- COL1A1, FN1 (PMID 37399107)
- BAX (PMID 35506645)

Quartz results in decreased expression of protein:
- ANXA7, ARMCX1, GLRX3, HSPA2, JARID2, KRT18, PGK1, PRDX6, TPI1 (PMID 27917503)
- CDH1, PTEN, TP53 (PMID 35499148)
- BCL2, PSMB9 (PMID 35506645)

Quartz affects the expression of protein:
- FSCN1, PKM, SEC13, TCP1, TUBA1C, VCP, YWHAE (PMID 27917503)

Quartz results in increased secretion of protein:
- CXCL8, IL6 (PMID 29102675)
- IL1B, TNF (PMID 19697923)
- TGFB1 (PMID 35499148)

Quartz results in increased phosphorylation of protein:
- AKT1 (PMID 35499148)

Quartz results in increased cleavage of protein:
- CASP3 (PMID 35506645)

Quartz affects the expression of mRNA:
- IL1A (PMID 35189914)

Quartz results in decreased expression of:
- MIR34C (PMID 35499148)

Quartz results in decreased expression of SNP:
- PSMB9 (PMID 35506645)

Interactions in context:
- Ascorbic Acid promotes the reaction [Quartz results in increased expression of ACTA2 mRNA] (PMID 27381660)
- FOSL1 promotes the reaction [Quartz results in decreased expression of ACTA2 protein] (PMID 35499148)
- [MIR34C binds to FOSL1 3' UTR] promotes the reaction [Quartz results in increased expression of ACTA2 protein] (PMID 35499148)
- MIR34C inhibits the reaction [Quartz results in increased expression of ACTA2 protein] (PMID 35499148)
- FOSL1 promotes the reaction [Quartz results in increased phosphorylation of AKT1 protein] (PMID 35499148)
- MIR34C inhibits the reaction [Quartz results in increased expression of AKT1 protein] (PMID 35499148)
- MIR34C inhibits the reaction [Quartz results in increased phosphorylation of AKT1 protein] (PMID 35499148)
- ATF3 protein affects the reaction [Quartz results in increased secretion of IL1B protein] (PMID 29102675)
- ATF3 protein affects the reaction [Quartz results in increased secretion of IL6 protein] (PMID 29102675)
- ATF3 protein affects the reaction [Quartz results in increased secretion of TNF protein] (PMID 29102675)
- PSMB9 inhibits the reaction [Quartz results in increased expression of BAX protein] (PMID 35506645)
- [Ascorbic Acid co-treated with Quartz] results in increased expression of BCL2 mRNA (PMID 27381660)
- PSMB9 inhibits the reaction [Quartz results in decreased expression of BCL2 protein] (PMID 35506645)
- PSMB9 inhibits the reaction [Quartz results in increased cleavage of CASP3 protein] (PMID 35506645)
- FOSL1 promotes the reaction [Quartz results in decreased expression of CDH1 protein] (PMID 35499148)
- [MIR34C binds to FOSL1 3' UTR] promotes the reaction [Quartz results in decreased expression of CDH1 protein] (PMID 35499148)
- MIR34C inhibits the reaction [Quartz results in decreased expression of CDH1 protein] (PMID 35499148)
- 2-methyl-2H-pyrazole-3-carboxylic acid (2-methyl-4-o-tolylazophenyl)amide inhibits the reaction [[Quartz co-treated with Vehicle Emissions] results in increased secretion of CXCL8 protein] (PMID 35189914)
- [Quartz co-treated with Vehicle Emissions] results in increased expression of CXCL8 mRNA (PMID 35189914)
- [Quartz co-treated with Vehicle Emissions] results in increased secretion of CXCL8 protein (PMID 35189914)
- Vehicle Emissions promotes the reaction [Quartz results in increased expression of CXCL8 mRNA] (PMID 35189914)
- Vehicle Emissions promotes the reaction [Quartz results in increased secretion of CXCL8 protein] (PMID 35189914)
- [Quartz co-treated with Vehicle Emissions] results in increased expression of CYP1A1 mRNA (PMID 35189914)
- Vehicle Emissions promotes the reaction [Quartz results in increased expression of CYP1A1 mRNA] (PMID 35189914)
- [Quartz co-treated with Vehicle Emissions] results in increased expression of CYP1B1 mRNA (PMID 35189914)
- Vehicle Emissions promotes the reaction [Quartz results in increased expression of CYP1B1 mRNA] (PMID 35189914)
- [Ascorbic Acid co-treated with Quartz] results in increased expression of FN1 mRNA (PMID 27381660)
- FOSL1 promotes the reaction [Quartz results in decreased expression of PTEN protein] (PMID 35499148)
- FOSL1 promotes the reaction [Quartz results in decreased expression of TP53 protein] (PMID 35499148)
- FOSL1 promotes the reaction [Quartz results in increased expression of SNAI2 protein] (PMID 35499148)
- FOSL1 promotes the reaction [Quartz results in increased expression of VIM protein] (PMID 35499148)
- [MIR34C binds to FOSL1 3' UTR] promotes the reaction [Quartz results in increased expression of VIM protein] (PMID 35499148)
- MIR34C inhibits the reaction [Quartz results in increased expression of FOSL1 mRNA] (PMID 35499148)
- MIR34C inhibits the reaction [Quartz results in increased expression of FOSL1 protein] (PMID 35499148)
- [Quartz co-treated with Vehicle Emissions] results in increased expression of HMOX1 mRNA (PMID 35189914)
- Vehicle Emissions promotes the reaction [Quartz results in increased expression of HMOX1 mRNA] (PMID 35189914)
- Quartz results in increased expression of and results in increased secretion of IFNG protein (PMID 29729927)
- Vehicle Emissions affects the reaction [Quartz affects the expression of IL1A mRNA] (PMID 35189914)
- 2-methyl-2H-pyrazole-3-carboxylic acid (2-methyl-4-o-tolylazophenyl)amide inhibits the reaction [[Quartz co-treated with Vehicle Emissions] results in increased secretion of IL1B protein] (PMID 35189914)
- [Quartz co-treated with Vehicle Emissions] results in increased expression of IL1B mRNA (PMID 35189914)
- [Quartz co-treated with Vehicle Emissions] results in increased secretion of IL1B protein (PMID 35189914)
- Vehicle Emissions promotes the reaction [Quartz results in increased expression of IL1B mRNA] (PMID 35189914)
- Vehicle Emissions promotes the reaction [Quartz results in increased secretion of IL1B protein] (PMID 35189914)
- Quartz results in increased expression of and results in increased secretion of IL6 protein (PMID 29729927)
- MIR34C inhibits the reaction [Quartz results in decreased expression of PTEN protein] (PMID 35499148)
- MIR34C inhibits the reaction [Quartz results in decreased expression of TP53 protein] (PMID 35499148)
- MIR34C inhibits the reaction [Quartz results in increased expression of SNAI2 protein] (PMID 35499148)
- MIR34C inhibits the reaction [Quartz results in increased expression of VIM protein] (PMID 35499148)
- [Quartz co-treated with Vehicle Emissions] results in increased expression of PTGS2 mRNA (PMID 35189914)
- Vehicle Emissions promotes the reaction [Quartz results in increased expression of PTGS2 mRNA] (PMID 35189914)
- [Ascorbic Acid co-treated with Quartz] results in increased expression of TIMP1 mRNA (PMID 27381660)
- Quartz results in increased expression of and results in increased secretion of TNF protein (PMID 29729927)
- [Ascorbic Acid co-treated with Quartz] results in increased expression of VEGFA mRNA (PMID 27381660)

Effects on cell and tissue processes:
- FOSL1 protein promotes the reaction [Quartz results in decreased apoptotic process], in Bronchi, Cell Line (PMID 35499148)
- MIR34C inhibits the reaction [Quartz results in decreased apoptotic process], in Bronchi, Cell Line (PMID 35499148)
- PSMB9 inhibits the reaction [Quartz results in increased apoptotic process], in Bronchi, Cell Line (PMID 35506645)
- Quartz results in decreased apoptotic process, in Bronchi, Cell Line (PMID 35499148)
- Quartz results in increased apoptotic process, in A549 Cells (PMID 19444853, 29729927)
- Quartz results in increased apoptotic process, in Bronchi, Cell Line (PMID 35506645)
- Quartz results in decreased ATP biosynthetic process, in A549 Cells (PMID 27917503)
- Quartz results in increased cell death, in A549 Cells (PMID 27917503)
- Quartz results in increased cell death, in U937 Cells, Macrophages (PMID 29102675)
- Quartz results in decreased cell growth, in A549 Cells (PMID 29729927)
- Quartz results in decreased cell population proliferation, in A549 Cells (PMID 27917503)
- Quartz results in increased lipid oxidation, in Skin, Fibroblasts, Cells, Cultured (PMID 27381660)
- Quartz results in increased lipid oxidation, in Endothelial Cells, Cell Line (PMID 27381660)
- [Quartz results in increased lipid oxidation] which results in increased abundance of Thiobarbituric Acid Reactive Substances, in Skin, Fibroblasts, Cells, Cultured (PMID 27381660)
- [Quartz results in increased lipid oxidation] which results in increased abundance of Thiobarbituric Acid Reactive Substances, in Endothelial Cells, Cell Line (PMID 27381660)
- FOSL1 protein promotes the reaction [Quartz results in increased positive regulation of cell migration], in Bronchi, Cell Line (PMID 35499148)
- MIR34C inhibits the reaction [Quartz results in increased positive regulation of cell migration], in Bronchi, Cell Line (PMID 35499148)
- Quartz results in increased positive regulation of cell migration, in Endothelial Cells, Cell Line (PMID 27381660)
- Quartz results in increased positive regulation of cell migration, in Bronchi, Cell Line (PMID 35499148)
- [Ascorbic Acid co-treated with Quartz] results in increased positive regulation of cell population proliferation, in Skin, Fibroblasts, Cells, Cultured (PMID 27381660)
- Quartz results in decreased positive regulation of cell population proliferation, in Endothelial Cells, Cell Line (PMID 27381660)
- Quartz results in increased positive regulation of cell population proliferation, in Skin, Fibroblasts, Cells, Cultured (PMID 27381660)
- [Ascorbic Acid co-treated with Quartz] results in increased positive regulation of collagen biosynthetic process, in Skin, Fibroblasts, Cells, Cultured (PMID 27381660)
- [Quartz results in increased positive regulation of interleukin-33 production] which results in increased secretion of IL33 protein, in Bronchi, Epithelial Cells, Cell Line (PMID 37399107)
- [Ascorbic Acid co-treated with Quartz] results in increased positive regulation of NIK/NF-kappaB signaling, in Skin, Fibroblasts, Cells, Cultured (PMID 27381660)
- Quartz results in increased positive regulation of NIK/NF-kappaB signaling, in Endothelial Cells, Cell Line (PMID 27381660)
- Quartz results in increased positive regulation of nitric oxide biosynthetic process, in Endothelial Cells, Cell Line (PMID 27381660)
- Quartz results in increased positive regulation of nitric oxide biosynthetic process, in Skin, Fibroblasts, Cells, Cultured (PMID 27381660)
- [Ascorbic Acid co-treated with Quartz] results in increased positive regulation of reactive oxygen species biosynthetic process, in Skin, Fibroblasts, Cells, Cultured (PMID 27381660)
- [Ascorbic Acid co-treated with Quartz] results in increased positive regulation of reactive oxygen species biosynthetic process, in Endothelial Cells, Cell Line (PMID 27381660)
- Quartz results in increased reactive oxygen species biosynthetic process, in A549 Cells (PMID 29729927)
- Quartz affects regulation of mitochondrial membrane potential, in A549 Cells (PMID 29729927)
